MNXR154960: Passive Diffusion into Extracellular Space

Reaction: coproporphyrin III (MNXM164684) [side 1] = coproporphyrin III (MNXM164684) [side 2]
Mass and charge balanced. Transport between compartments.

The same reaction in each source database:
- BiGG C05770te3 (Passive Diffusion into Extracellular Space): Coproporphyrin Iii [extracellular] = Coproporphyrin Iii [cytosol]
- BiGG EX_C05770_e (Exchange of Coproporphyrin Iii): Coproporphyrin Iii [model boundary] = Coproporphyrin Iii [extracellular]
- Rhea 74363: coproporphyrin III(out) = coproporphyrin III(in)
- VMH C05770te3: Coproporphyrin III [cytosol] => Coproporphyrin III [extracellular]
